ZDB-PUB-181118-19 left-right asymmetry
Organism: Danio rerio
Type: Gene Ontology causal activity model
Gene products: dand5, flt1, spaw

Steps, upstream to downstream:
1. activity of dand5 [PMID 30446628]
   is causally upstream of or within step 2 (spaw activity) [PMID 30446628]
2. activity of spaw [PMID 30446628]
   is causally upstream of or within establishment of left/right asymmetry [PMID 30446628]
3. activity of flt1 [PMID 30446628]
   is causally upstream of or within step 4 (spaw activity) [PMID 30446628]
4. activity of spaw [PMID 30446628]
   is causally upstream of or within establishment of left/right asymmetry [PMID 30446628]